MNXR171170: reaction in the MetaNetX namespace

Reaction: NADH + rifamycin SV + H(+) + FADH2-C4alpha-hydroperoxide = FADH2 + rifamycin SV hemiaminal + NAD(+) + H2O
Mass and charge balanced.
Compounds:
- NADH (MNXM10; chebi:57945), C21H27N7O14P2, charge -2, SMILES NC(=O)C1=CN([C@@H]2O[C@H](COP(=O)([O-])OP(=O)([O-])OC[C@H]3O[C@@H](N4C=NC5=C4N=CN=C5N)[C@H](O)[C@@H]3O)[C@@H](O)[C@H]2O)C=CC1
- rifamycin SV (MNXM1363979; chebi:84571), C37H46NO12, charge -1, SMILES CO[C@H]1/C=C/O[C@@]2(C)OC3=C(C2=O)C2=C(C([O-])=C3C)C(O)=C(C=C2O)NC(=O)/C(C)=C\C=C\[C@H](C)[C@H](O)[C@@H](C)[C@@H](O)[C@@H](C)[C@H](OC(C)=O)[C@@H]1C
- H(+) (MNXM1; mnx:PROTON), H, charge 1, SMILES [H+]
- FADH2-C4alpha-hydroperoxide (MNXM746846; chebi:142775), C27H33N9O17P2, charge -2, SMILES CC1=CC2=C(C=C1C)N(C[C@H](O)[C@H](O)[C@H](O)COP(=O)([O-])OP(=O)([O-])OC[C@H]1O[C@@H](N3C=NC4=C3N=CN=C4N)[C@H](O)[C@@H]1O)C1=NC(=O)NC(=O)C1(OO)N2
- FADH2 (MNXM1105762; chebi:58307), C27H33N9O15P2, charge -2, SMILES CC1=CC2=C(C=C1C)N(C[C@H](O)[C@H](O)[C@H](O)COP(=O)([O-])OP(=O)([O-])OC[C@H]1O[C@@H](N3C=NC4=C3N=CN=C4N)[C@H](O)[C@@H]1O)C1=C(N2)C(=O)NC(=O)N1
- rifamycin SV hemiaminal (MNXM746819; chebi:142726), C37H46NO13, charge -1, SMILES CO[C@H]1/C=C/O[C@@]2(C)OC3=C(C2=O)C2=C(C(=O)C(O)(C=C2O)NC(=O)/C(C)=C\C=C\[C@H](C)[C@H](O)[C@@H](C)[C@@H](O)[C@@H](C)[C@H](OC(C)=O)[C@@H]1C)C([O-])=C3C
- NAD(+) (MNXM8; chebi:57540), C21H26N7O14P2, charge -1, SMILES NC(=O)C1=CC=C[N+]([C@@H]2O[C@H](COP(=O)([O-])OP(=O)([O-])OC[C@H]3O[C@@H](N4C=NC5=C4N=CN=C5N)[C@H](O)[C@@H]3O)[C@@H](O)[C@H]2O)=C1
- H2O (WATER; mnx:WATER), H2O, charge 0, SMILES [H]O[H]

The same reaction in each source database:
- Rhea 58692: rifamycin SV + FADH2-C4alpha-hydroperoxide + NADH + H(+) = rifamycin SV hemiaminal + FADH2 + NAD(+) + H2O
